Pathway figure: Multiple crosstalk between TOR and the cell integrity MAPK signaling pathway in fission yeast
Paper: Multiple crosstalk between TOR and the cell integrity MAPK signaling pathway in fission yeast. Marisa Madrid, et al. Sci Rep. 2016;6:37515. PMC5120329, F8
Candidate Homo sapiens genes, from OCR of the figure and alias matching: CRTC2, SEZ6L2, CRTC1, MLIP

Caption: Rab GTPase Ryh1 cross-activates the cell integrity pathway (CIP) through two independent mechanisms. TORC2 target Gad8 cooperates with TORC1 target Psk1 to increase Pck2 protein levels and promote activation of MAPK Pmk1during growth and stress. Alternatively, Ryh1 elicits plasma membrane targeting and/or stabilization of several upstream activators of the CIP (Ksg1 (PDK), Rgf1 (Rho1 GEF), and Pck2). PI kinase Its3 and PI(4,5)P2 promote Ryh1-TORC2 signaling and activation of the CIP, and in this later case might act as Ryh1 effector. In addition, activated Pmk1 decreases TORC2-Gad8 signaling in response to stress by downregulating Ryh1 activation cycle. Coordinated activation/deactivation of TOR and CIP signaling allows precise cell adaptation to multiple environmental cues.
